2-chloroacrylate degradation I

Organisms with evidence: Burkholderia sp. WS, Escherichia coli str. K-12 substr. MG1655
Source: MetaCyc

Steps:
1. 2-chloroacrylate + NADPH + H+ => (S)-2-chloropropanoate + NADP+ (EC 1.3.1.103; RXN-14536)
   enzyme: 2-chloroacrylate reductase [Burkholderia sp. WS], encoded by caa43 (Q59I44)
2. (S)-2-chloropropanoate + H2O => (R)-lactate + chloride + H+ (EC 3.8.1.2; RXN-15138)
   enzyme: (S)-2-chloropropionate dehalogenase [Burkholderia sp. WS], encoded by l-dex (Q59I43)
3. a ubiquinone [out] + (R)-lactate => an ubiquinol [out] + pyruvate (EC 1.1.5.12; DLACTDEHYDROGFAD-RXN)
   enzyme: D-lactate dehydrogenase (quionone) [Escherichia coli], encoded by dld (b2133); cofactors: FAD; activated by a phospholipid; inhibited by 2-hydroxy-3-butynoate, oxamate (competitive), oxalate (competitive); located in inner membrane (sensu Gram-negative Bacteria)

Genes (3): caa43, l-dex, dld

Identifier: PWY-7425
Pathway class: 2-Chloroacrylate-Degradation
Expected taxonomic range: Bacteria
Key reactions: 2-chloroacrylate reductase
